Organism: Homo sapiens

Receptors in cell-cell communication lists:
- ADAM19 (Disintegrin and metalloproteinase domain-containing protein 19): listed by NicheNet v2
- ADAMTS1 (A disintegrin and metalloproteinase with thrombospondin motifs 1): listed by NicheNet v2
- BACE1 (Beta-secretase 1): listed by NicheNet v2
- DSG3 (Desmoglein-3): listed by NicheNet v2
- INSR (Insulin receptor): listed by NicheNet v2
- LRP1 (Prolow-density lipoprotein receptor-related protein 1): listed by NicheNet v2
- NOTCH1 (Neurogenic locus notch homolog protein 1): listed by NicheNet v2
- SORCS1 (VPS10 domain-containing receptor SorCS1): listed by NicheNet v2

Ligand: FURIN
Protein name: Furin